lrrc4.1 (ZFIN:ZDB-GENE-041210-129)
Organism: Danio rerio
Type: Gene Ontology causal activity model

Annotated activities:
- lrrc4.1 has protein binding [PMID 19765300]